A KEGG ortholog group

Functional classification:
KEGG Orthology (KO) > Not Included in Pathway or Brite > Unclassified: metabolism > Enzymes with EC numbers
Enzymes > 2. Transferases > 2.4  Glycosyltransferases > 2.4.1  Hexosyltransferases > 2.4.1.373  this ortholog

Name of this ortholog: alpha-(1->2) branching sucrase
KEGG ortholog K23981
EC: 2.4.1.373

Cross-references:
COG: COG5263
CAZy: GH70

References:
Passerini D et al. Inventory of the GH70 enzymes encoded by Leuconostoc citreum NRRL B-1299 - identification of three novel alpha-transglucosylases. FEBS J 282:2115-30 (2015) PMID:25756290
